Type: protein
Organism: Homo sapiens

Curated causal relations that act on it:
- DMXL2 (DmX-like protein 2) up-regulates the quantity of [this protein] by binding.
  Evidence (PMID 11809763; Rattus norvegicus, brain): We isolated here a novel protein that was co-immunoprecipitated with Rab3 GEP and GAP by their respective antibodies from the crude synaptic vesicle fraction of rat brain. The protein, named rabconnectin-3, bound both Rab3 GEP and GAP. These results indicate that rabconnectin-3 serves as a scaffold molecule for both Rab3 GEP and GAP on synaptic vesicles.

Regulated entity: MADD
Identifier: Q8WXG6
Protein name: MAP kinase-activating death domain protein